EC 1.13.11.51: 9-cis-epoxycarotenoid dioxygenase (BRENDA) (part 2 of 3)
Reaction: 9'-cis-neoxanthin + O2 = 2-cis,4-trans-xanthoxin + (3S,5R,6R)-5,6-dihydroxy-6,7-didehydro-5,6-dihydro-12'-apo-beta-caroten-12'-al

Protein in Vigna unguiculata: CPRD65 (Q9FS24) (cowpea) [Han 2004a, Han 2004b]; studied in [Iuchi 2000]; CPRD65 (Q9FS24) [Guerrini 2005]
Natural substrates and products in Vigna unguiculata: expression is strongly induced by drought stress in the 8-day old plant. The enzyme has a key role in the synthesis of abscisic acid under drought stress [Iuchi 2000]
Substrates and products in Vigna unguiculata: 9'-cis-neoxanthin + O2 -> 2-cis,4-trans-xanthoxin + (3S,5R,6R)-5,6-dihydroxy-6,7-didehydro-5,6-dihydro-12'-apo-beta-caroten-12'-al [Han 2004a, Han 2004b]
Inhibitors (-) in Vigna unguiculata: (3,4-dimethoxybenzyl)[2-(4-methoxy-phenyl)-ethyl]methylamine (IC50: 0.087 mM) [Han 2004a]; 2-([[2-(4-hydroxyphenyl)ethyl]amino]methyl)phenol (IC50: 0.16 mM) [Han 2004a]; N-[(2E)-3-(3,4-dimethoxyphenyl)prop-2-en-1-yl]-4-methoxyaniline (IC50: 0.145 mM) [Han 2004a]; nordihydroguaiaretic acid (IC50: 0.183 mM) [Han 2004a]; [[(E)-3-(3,4-dimethoxy-phenyl)-allyl]-(4-fluoro-benzyl)-amino]-acetic acid methyl ester (IC50: 0.055 mM. Inhibitor of abscisic acid biosynthesis inhibits abscisic acid accumulation and stomatal closing) [Han 2004a]; nordihydroguaiaretic acid [Han 2004b]; [[3-(3,4-dimethoxyphenyl)allyl]-(4-fluorobenzyl)amino]acetic acid methyl ester (competitive) [Han 2004b]
Ki in Vigna unguiculata: 0.0388 mM for [[3-(3,4-dimethoxyphenyl)allyl]-(4-fluorobenzyl)amino]acetic acid methyl ester (pH 7.0, 20°C) [Han 2004b]
IC50 in Vigna unguiculata: 0.055 mM for [[(E)-3-(3,4-dimethoxy-phenyl)-allyl]-(4-fluoro-benzyl)-amino]-acetic acid methyl ester (IC50: 0.055 mM. Inhibitor of abscisic acid biosynthesis inhibits abscisic acid accumulation and stomatal closing) [Han 2004a]; 0.087 mM for (3,4-dimethoxybenzyl)[2-(4-methoxy-phenyl)-ethyl]methylamine (IC50: 0.087 mM) [Han 2004a]; 0.145 mM for N-[(2E)-3-(3,4-dimethoxyphenyl)prop-2-en-1-yl]-4-methoxyaniline (IC50: 0.145 mM) [Han 2004a]; 0.16 mM for 2-([[2-(4-hydroxyphenyl)ethyl]amino]methyl)phenol (IC50: 0.16 mM) [Han 2004a]; 0.183 mM for nordihydroguaiaretic acid (IC50: 0.183 mM) [Han 2004a]
KM in Vigna unguiculata: 0.049 mM for 9'-cis-neoxanthin (pH 7.0, 20°C) [Han 2004b]
Source tissue in Vigna unguiculata: leaf (the VuNCED1 transcript is strongly induced in stems and leaves by drought treatment, but less in roots) [Iuchi 2000]; root (the VuNCED1 transcript is strongly induced in stems and leaves by drought treatment, but less in roots) [Iuchi 2000]; stem (the VuNCED1 transcript is strongly induced in stems and leaves by drought treatment, but less in roots) [Iuchi 2000]
Cloning in Vigna unguiculata: expression in Escherichia coli [Iuchi 2000]
Names used in Vigna unguiculata: NCED [Han 2004a, Han 2004b, Guerrini 2005]; VuNCED1 protein [Iuchi 2000]; 9-cis epoxycarotenoid dioxygenase [Guerrini 2005]

Protein in Nostoc sp. PCC 7120 = FACHB-418: Q8YXV3 (Anabaena sp. PCC 7120) [Scherzinger 2008]
Substrates and products in Nostoc sp. PCC 7120 = FACHB-418: 3-OH-beta-apo-10'-carotenal + O2 -> apo-10',10-apocarotene-dial + ? (assay at pH 7.8, 28°C, incubation stopped by adding one volume of acetone) [Scherzinger 2008]; 3-OH-beta-apo-8'-carotenal + O2 -> apo-8',10-apocarotene-dial (assay at pH 7.8, 28°C, incubation stopped by adding one volume of acetone) [Scherzinger 2008]; 4-hydroxymyxol 2'-fucoside + O2 -> ? (assay at pH 7.8, 28°C, incubation stopped by adding one volume of acetone) [Scherzinger 2008]; 4-ketomyxol 2'-fucoside + O2 -> ? (assay at pH 7.8, 28°C, incubation stopped by adding one volume of acetone) [Scherzinger 2008]; astaxanthin + O2 -> ? (assay at pH 7.8, 28°C, incubation stopped by adding one volume of acetone) [Scherzinger 2008]; beta-apo-10'-carotenal + O2 -> ? (assay at pH 7.8, 28°C, incubation stopped by adding one volume of acetone) [Scherzinger 2008]; beta-apo-8'-carotenal + O2 -> ? (assay at pH 7.8, 28°C, incubation stopped by adding one volume of acetone) [Scherzinger 2008]; canthaxanthin + O2 -> ? (assay at pH 7.8, 28°C, incubation stopped by adding one volume of acetone) [Scherzinger 2008]; echinenone + O2 -> ? (assay at pH 7.8, 28°C, incubation stopped by adding one volume of acetone) [Scherzinger 2008]; gamma-carotene + O2 -> ? (assay at pH 7.8, 28°C, incubation stopped by adding one volume of acetone) [Scherzinger 2008]; myxol + O2 -> ? (assay at pH 7.8, 28°C, incubation stopped by adding one volume of acetone) [Scherzinger 2008]; myxol 2'-fucoside + O2 -> ? (assay at pH 7.8, 28°C, incubation stopped by adding one volume of acetone) [Scherzinger 2008]; zeaxanthin + O2 -> ? (assay at pH 7.8, 28°C, incubation stopped by adding one volume of acetone) [Scherzinger 2008]
Activators (+) in Nostoc sp. PCC 7120 = FACHB-418: induction of enzyme activity with highlight treatment [Scherzinger 2008]
Inhibitors (-) in Nostoc sp. PCC 7120 = FACHB-418: decreased enzyme activtiy at lower temperature [Scherzinger 2008]
Localisation in Nostoc sp. PCC 7120 = FACHB-418: cytosol [Scherzinger 2008]; soluble [Scherzinger 2008]
Molecular weight in Nostoc sp. PCC 7120 = FACHB-418: 55000 Da (value about, Western blot) [Scherzinger 2008]
pH optimum in Nostoc sp. PCC 7120 = FACHB-418: 7.8 (assay at) [Scherzinger 2008]
Temperature optimum in Nostoc sp. PCC 7120 = FACHB-418: 28 °C (at 20°C decreased enzyme acitivity) [Scherzinger 2008]
Cloning in Nostoc sp. PCC 7120 = FACHB-418: expression as a glutathion-S-transferase fusion protein in Escherichia coli BL21 [Scherzinger 2008]
Names used in Nostoc sp. PCC 7120 = FACHB-418: carotenoid cleavage dioxygenase [Scherzinger 2008]; NosCCD [Scherzinger 2008]; Nostoc carotenoid cleavage dioxygenase [Scherzinger 2008]; NSC1 [Scherzinger 2008]

Protein in Oryza sativa Japonica Group: studied in [Huang 2018]; NCED5 (Q5MBR3) [Huang 2019]
Function in Oryza sativa Japonica Group: malfunction (nced3 mutants have earlier seed germination, longer post-germination seedling growth, increased sensitivity to water stress and H2O2 stress and increased stomata aperture under water stress and delayed leaf senescence) [Huang 2018]; physiological function (the enzyme mediates seed dormancy, plant growth, abiotic stress tolerance, and leaf senescence by regulating abscisic acid biosynthesis in rice) [Huang 2018]; malfunction (isoform nced5 mutants reduce abscisic acid level and decrease tolerance to salt and water stress and delayed leaf senescence) [Huang 2019]; physiological function (isoform NCED5 regulates salt and water stress tolerance and leaf senescence in rice. Isoform NCED5 overexpression increases abscisic acid level, enhances tolerance to the stresses, and accelerates leaf senescence. The enzyme regulates plant development and stress resistance through control of abscisic acid biosynthesis) [Huang 2019]
Expression in Oryza sativa Japonica Group: up-regulated (enzyme expression is highly induced by NaCl, PEG, and H2O2 stress) [Huang 2018]; up-regulated (isoform NCED5 is induced by exposure to salt stress, water stress, and darkness) [Huang 2019]
Source tissue in Oryza sativa Japonica Group: coleoptile [Huang 2018]; embryo [Huang 2018]; flower (highest expression) [Huang 2018]; leaf [Huang 2018]; node [Huang 2018]; pollen [Huang 2018]; root (high expression) [Huang 2018]; stem [Huang 2018, Huang 2019]; stigma [Huang 2018]; embryo (lowest expression) [Huang 2019]; flower [Huang 2019]; leaf (highest expression in mature leaves) [Huang 2019]; node (high expression in nodes) [Huang 2019]; root [Huang 2019]
Cloning in Oryza sativa Japonica Group: expressed in Arabidopsis thaliana [Huang 2019]
Names used in Oryza sativa Japonica Group: NCED3 (isoform) [Huang 2018]; NCED5 [Huang 2019]

Protein in Nostoc sp.: strain PCC 7120 [Marasco 2006]
Substrates and products in Nostoc sp.: beta,beta-carotene + O2 -> all-trans retinal + ? [Marasco 2006]; beta-apo-8'-carotenal + O2 -> ? [Marasco 2006]; diapocarotenedial + O2 -> ? [Marasco 2006]; lycopene + O2 -> ? [Marasco 2006]; torulene + O2 -> ? [Marasco 2006]; zeaxanthin + O2 -> 4,9-dimethyldodeca-2,4,6,8,10-pentaene-1,12-dial + ? [Marasco 2006]
Variants in Nostoc sp.: H173A (inactive enzyme) [Marasco 2006]; H221A (inactive enzyme) [Marasco 2006]; H285A (inactive enzyme) [Marasco 2006]; H68A (inactive enzyme) [Marasco 2006]
pH optimum in Nostoc sp.: 7.2 [Marasco 2006]
Cloning in Nostoc sp.: expressed in Escherichia coli strain JM109 and strain BL21 [Marasco 2006]
Purification in Nostoc sp.: Talon resin immobilized metal affinity chromatography [Marasco 2006]
Names used in Nostoc sp.: NCED [Marasco 2006]; nine-cis-epoxy dioxygenase [Marasco 2006]; NSC1 [Marasco 2006]; NSC2 [Marasco 2006]; NSC3 [Marasco 2006]

Protein in Lactuca sativa: LsNCED4 (Q2PHF9), LsNCED3 (Q2PHG0), LsNCED2 (Q2PHG1), LsNCED1 (Q2PHG2) [Sawada 2008]; a cultivar showing thermoinhibition, gene NCED4; thermotolerant cultivar UC96US23 [Huo 2013]
Function in Lactuca sativa: malfunction (silencing of NCED4 in cultivar Salinas seeds leads to loss of thermoinhibition, and silencing of NCED4 alters the expression of genes involved in ABA, gibberellin, and ethylene biosynthesis and signaling pathways) [Huo 2013]; physiological function (NCED4 expression is associated with natural variation in thermoinhibition of lettuce seeds) [Huo 2013]; physiological function (NCED4 expression is required for thermoinhibition of lettuce seeds and that it may play additional roles in plant responses to elevated temperature (35°C). Gain or loss of function of NCED4 can mediate lettuce seed thermoinhibition. NCED4 expression is associated with natural variation in thermoinhibition of lettuce seeds) [Huo 2013]
Expression in Lactuca sativa: up-regulated (heat but not water stress elevates NCED4 expression in leaves, while NCED2 and NCED3 exhibited the opposite responses. NCED2 and NCED3 expression increases markedly in response to water stress) [Huo 2013]; up-regulated (water stress elevates expression of gene NCED4 in leaves in cultivar UC96US23) [Huo 2013]
Source tissue in Lactuca sativa: seed [Sawada 2008]; seed (levels of abscisic acid are controlled by phytochrome through down-regulation of LsNCED2 and LsNCED4 expression) [Sawada 2008]; seed (NCED4 expression is elevated during late seed development but is not required for seed maturation) [Huo 2013]
Variants in Lactuca sativa: silencing of NCED4 in cultivar Salinas seeds leads to loss of thermoinhibition [Huo 2013]
Cloning in Lactuca sativa: functional expression in, using CaMV35S promoter, and complementation of seeds of the Arabidopsis thaliana nced6-1 nced9-1 double mutant restoring germination thermosensitivity [Huo 2013]
Names used in Lactuca sativa: LsNCED1 [Sawada 2008]; LsNCED2 [Sawada 2008]; LsNCED3 [Sawada 2008]; LsNCED4 [Sawada 2008]; 9-cis-epoxycarotenoid dioxygenase4 [Huo 2013]; NCED4 [Huo 2013]

Protein in Phaseolus vulgaris: enzyme produced in transgenic Nicotiana plumbaginifolia [Qin 2002]; NCED1 (Q9M6E8) [Qin 1999, Guerrini 2005]
Natural substrates and products in Phaseolus vulgaris: 9'-cis-neoxanthin + O2 -> 2-cis,4-trans-xanthoxin + (3S,5R,6R)-5,6-dihydroxy-6,7-didehydro-5,6-dihydro-12'-apo-beta-caroten-12'-al (drought-induced biosynthesis of abscisic acid is regulated by the 9-cis-epoxy-carotenoid cleavage reaction) [Qin 1999]; 9-cis-violaxanthin + O2 -> 2-cis,4-trans-xanthoxin + (3S,5R,6S)-5,6-epoxy-3-hydroxy-5,6-dihydro-12'-apo-beta-caroten-12'-al (drought-induced biosynthesis of abscisic acid is regulated by the 9-cis-epoxy-carotenoid cleavage reaction) [Qin 1999]
Substrates and products in Phaseolus vulgaris: 9'-cis-neoxanthin + O2 -> 2-cis,4-trans-xanthoxin + (3S,5R,6R)-5,6-dihydroxy-6,7-didehydro-5,6-dihydro-12'-apo-beta-caroten-12'-al [Qin 1999]; 9-cis-violaxanthin + O2 -> 2-cis,4-trans-xanthoxin + (3S,5R,6S)-5,6-epoxy-3-hydroxy-5,6-dihydro-12'-apo-beta-caroten-12'-al [Qin 1999]
Localisation in Phaseolus vulgaris: thylakoid [Qin 1999]
Source tissue in Phaseolus vulgaris: leaf (PvNCED1 mRNA is increased in water stressed leaves, rehydration causes a rapid decrease in PvNCED1 mRNA) [Qin 1999]
Cloning in Phaseolus vulgaris: enzyme produced in transgenic Nicotiana plumbaginifolia. Constitutive expression of PvNCED1 results in an increase in abscisic acid and its catabolite, phaseic acid. When the PcNCED1 gene is driven by dexamethasone-inducible promoter, a transient induction of PvNCED1 message and accumulation of [Qin 2002]; expression in Escherichia coli. Import of PvNCED1 into pea chloroplasts [Qin 1999]
Purification in Phaseolus vulgaris: recombinant [Qin 1999]
Application in Phaseolus vulgaris: agriculture (it is possible to manipulate abscisic acid levels in plants by overexpressing the key regulatory gene in abscisic acid biosynthesis. Stress tolerance can be improved by increasing abscisic acid level) [Qin 2002]
Names used in Phaseolus vulgaris: VP14 [Qin 2002]; PvNCED1 [Qin 1999]; 9-cis epoxycarotenoid dioxygenase [Guerrini 2005]; NCED [Guerrini 2005]

Protein in Citrus sinensis: CitNCED3 (Q1XHJ2), CitNCED2 (Q1XHJ5) (CitNCED3 (Q1XHJ2): fragment CitNCED3; Valencia orange variety accumulating a high level of 9-cis-violaxanthin; CitNCED2 (Q1XHJ5): fragment CitNCED2; Valencia orange variety accumulating a high level of 9-cis-violaxanthin) [Kato 2006]; studied in [Rodrigo 2006]
Substrates and products in Citrus sinensis: 9-cis-violaxanthin + O2 -> 2-cis,4-trans-xanthoxin + (3S,5R,6S)-5,6-epoxy-3-hydroxy-5,6-dihydro-12'-apo-beta-caroten-12'-al [Kato 2006, Rodrigo 2006]; all-trans-violaxanthin + O2 -> 4,9-dimethyldodeca-2,4,6,8,10-pentaene-1,12-dial + ? [Kato 2006]; beta-cryptoxanthin + O2 -> ? [Kato 2006]; zeaxanthin + O2 -> 4,9-dimethyldodeca-2,4,6,8,10-pentaene-1,12-dial + ? [Kato 2006]; 9'-cis-neoxanthin + O2 -> 2-cis,4-trans-xanthoxin + (3S,5R,6R)-5,6-dihydroxy-6,7-didehydro-5,6-dihydro-12'-apo-beta-caroten-12'-al [Rodrigo 2006]
Source tissue in Citrus sinensis: fruit [Kato 2006]; flavedo (CsNCED1 and CsNCED2) [Rodrigo 2006]; leaf (only CsNCED1) [Rodrigo 2006]
Names used in Citrus sinensis: CitNCED2 [Kato 2006]; CitNCED3 [Kato 2006]; CsNCED1 [Rodrigo 2006]; CsNCED2 [Rodrigo 2006]

Protein in Prunus persica: A9XSC1, NCED2 (C6ZJY5) [Zhang 2009a, Zhang 2009b]
Activators (+) in Prunus persica: abscisic acid [Zhang 2009a]
Inhibitors (-) in Prunus persica: 1-aminocyclopropane-1-carboxylic acid [Zhang 2009a]; 1-methylcyclopropene (influence on decreased fruit ripening and softening; influence on decreased fruit ripening and softening) [Zhang 2009a]; abscisic acid [Zhang 2009a]; fluridone [Zhang 2009a]; nordihydroguaiaretic acid (influence on decreased fruit ripening and softening; influence on decreased fruit ripening and softening) [Zhang 2009a]
Cloning in Prunus persica: expression in Escherichia coli strain DH5alpha [Zhang 2009a]
Names used in Prunus persica: 9-cis-epoxycarotenoid dioxygenase (involved in abscisic acid biosynthesis) [Zhang 2009a]; NCED [Zhang 2009a, Zhang 2009b]; PpNCED1 [Zhang 2009a, Zhang 2009b]; PpNCED2 [Zhang 2009a, Zhang 2009b]; 9-cis-epoxcarotenoid dioxygenase (key enzyme in abscisic acid biosynthesis and in fruit ripening) [Zhang 2009b]

Protein in Vitis labrusca x Vitis vinifera: A9XSC2 [Zhang 2009a, Zhang 2009b]
Activators (+) in Vitis labrusca x Vitis vinifera: abscisic acid [Zhang 2009a]
Inhibitors (-) in Vitis labrusca x Vitis vinifera: 1-aminocyclopropane-1-carboxylic acid [Zhang 2009a]; 1-methylcyclopropene (influence on decreased fruit ripening and softening) [Zhang 2009a]; abscisic acid [Zhang 2009a]; fluridone [Zhang 2009a]; nordihydroguaiaretic acid (influence on decreased fruit ripening and softening) [Zhang 2009a]
Cloning in Vitis labrusca x Vitis vinifera: expression in Escherichia coli strain DH5alpha [Zhang 2009a]
Names used in Vitis labrusca x Vitis vinifera: 9-cis-epoxycarotenoid dioxygenase (involved in abscisic acid biosynthesis) [Zhang 2009a]; NCED [Zhang 2009a, Zhang 2009b]; VvNCED1 [Zhang 2009a, Zhang 2009b]; 9-cis-epoxcarotenoid dioxygenase (key enzyme in abscisic acid biosynthesis and in fruit ripening) [Zhang 2009b]

Protein in Saccharum hybrid cultivar: I6VH10 (gene SoNCED) [Li 2013]
Function in Saccharum hybrid cultivar: metabolism (9-cis-epoxycarotenoid dioxygenase is the rate-limiting enzyme in the abscisic acid biosynthetic pathway. Abscisic acid plays important roles in adaptive responses to various environmental stresses. Enzyme involvement in pathways providing tolerance to drought stress) [Li 2013]
Expression in Saccharum hybrid cultivar: up-regulated (significant increase in SoNCEDmRNA level and its correlation with superoxide production rate and abscisic acid accumulation in leaves and roots of sugarcane variety GT21 when exposed to water stress) [Li 2013]
Localisation in Saccharum hybrid cultivar: chloroplast (a chloroplast-targeting peptide is located at N-terminus of SoNCED) [Li 2013]
Source tissue in Saccharum hybrid cultivar: leaf [Li 2013]; root [Li 2013]
Subunits in Saccharum hybrid cultivar: x * 65900, about, sequence calculation [Li 2013]; enzyme structural analysis, overview [Li 2013]
Molecular weight in Saccharum hybrid cultivar: 65900 Da (x * 65900, about, sequence calculation) [Li 2013]
pI in Saccharum hybrid cultivar: 6.04 (sequence calculation) [Li 2013]
Cloning in Saccharum hybrid cultivar: gene SoNCED, DNA and amino acid sequence determination and analysis, phylogenetic tree, quantitative real-time PCR expression analysis [Li 2013]
Names used in Saccharum hybrid cultivar: NCED [Li 2013]

Protein in Eucalyptus camaldulensis / Eucalyptus globulus / Eucalyptus grandis / Eucalyptus saligna / Eucalyptus urophylla: studied in [Guerrini 2005]
Substrates and products in Eucalyptus camaldulensis / Eucalyptus globulus / Eucalyptus grandis / Eucalyptus saligna / Eucalyptus urophylla: 9'-cis-neoxanthin + O2 -> 2-cis,4-trans-xanthoxin + (3S,5R,6R)-5,6-dihydroxy-6,7-didehydro-5,6-dihydro-12'-apo-beta-caroten-12'-al [Guerrini 2005]; 9-cis-violaxanthin + O2 -> 2-cis,4-trans-xanthoxin + (3S,5R,6S)-5,6-epoxy-3-hydroxy-5,6-dihydro-12'-apo-beta-caroten-12'-al [Guerrini 2005]
Source tissue in Eucalyptus camaldulensis / Eucalyptus globulus / Eucalyptus grandis / Eucalyptus saligna / Eucalyptus urophylla: bark [Guerrini 2005]; callus [Guerrini 2005]; leaf [Guerrini 2005]; root [Guerrini 2005]; seedling [Guerrini 2005]; stem [Guerrini 2005]
Names used in Eucalyptus camaldulensis / Eucalyptus globulus / Eucalyptus grandis / Eucalyptus saligna / Eucalyptus urophylla: 9-cis epoxycarotenoid dioxygenase [Guerrini 2005]; NCED [Guerrini 2005]

Protein in Citrus clementina: Clemenules mandarin [Agusti 2006]
Substrates and products in Citrus clementina: 9'-cis-neoxanthin + O2 -> 2-cis,4-trans-xanthoxin + (3S,5R,6R)-5,6-dihydroxy-6,7-didehydro-5,6-dihydro-12'-apo-beta-caroten-12'-al [Agusti 2006]; 9-cis-violaxanthin + O2 -> 2-cis,4-trans-xanthoxin + (3S,5R,6S)-5,6-epoxy-3-hydroxy-5,6-dihydro-12'-apo-beta-caroten-12'-al [Agusti 2006]
Source tissue in Citrus clementina: fruit [Agusti 2006]; leaf [Agusti 2006]; ovary (in developing ovary) [Agusti 2006]; root [Agusti 2006]; seedling [Agusti 2006]
Names used in Citrus clementina: CCD [Agusti 2006]; NCED [Agusti 2006]; putative carotenoid cleavage dioxygenase [Agusti 2006]

Protein in Malus hupehensis var. mengshanensis: C4MK80 [Zhang 2015, Zhang 2014b]
Function in Malus hupehensis var. mengshanensis: physiological function (ectopic expression of isoform NCED3 in Arabidopsis complements the phenotypic defects of the 129B08/nced3 mutant and enhances wild-type tolerance to chloride stress. Transgenic Arabidopsis thaliana plants show improved growth and developmental status, increased abscisic acid contents, and reduced transpiration rates and relative water content. Ectopic expression of NCED3 decreases chloride accumulation and oxidative damage, and upregulates the expression levels of chloride channel protein CLCc and low anion channel 1 homolog 3 genes) [Zhang 2015]; physiological function (overexpression of NCED3 in Arabidopsis thaliana wild-type seedling results in enhanced tolerance to osmotic and cadmium stresses compared to the normal wild-type seedling. The transgenic lines display higher rates of seed germination, improved growth and developmental status, reduced water loss/oxidative damage, lowered apoptosis rates and increased abscisic acid accumulation) [Zhang 2014b]
Expression in Malus hupehensis var. mengshanensis: up-regulated (isoform NCED3 expression and abscisic acid biosynthesis are induced by Cle stress) [Zhang 2015]; expression of isoform NCED3 in roots is differentially induced by dehydration, chilling, salt and cadmium stresses. Abscisic acid biosynthesis is highly correlated with NCED3 expression [Zhang 2014b]
Source tissue in Malus hupehensis var. mengshanensis: root (constitutively expressed in root) [Zhang 2014b]; seedling [Zhang 2014b]
Subunits in Malus hupehensis var. mengshanensis: x * 66900, calculated [Zhang 2014b]
pI in Malus hupehensis var. mengshanensis: 6.6 (calculated) [Zhang 2014b]
Names used in Malus hupehensis var. mengshanensis: NCED3 [Zhang 2014b]

Protein in Lycium chinense: A0A0A7EBR7 [Tian 2015]
Expression in Lycium chinense: up-regulated (abscisic acid accumulation in leaves is associated with enhanced expression of NCED1 induced strongly by abiotic stresses) [Tian 2015]
Source tissue in Lycium chinense: flower (abundant expression) [Tian 2015]; fruit (the expression level is in accordance with the accumulation of abscisic acid) [Tian 2015]; leaf (abundant expression. Abscisic acid accumulation in leaves is associated with enhanced expression of NCED1 induced strongly by abiotic stresses) [Tian 2015]; stem (abundant expression) [Tian 2015]
Subunits in Lycium chinense: x * 67520, calculated [Tian 2015]
pI in Lycium chinense: 6.4 (calculated) [Tian 2015]
Names used in Lycium chinense: NCED1 [Tian 2015]

Protein in Malus prunifolia: A0A075W0Z7, A0A075W2E0 [Xia 2014]
Expression in Malus prunifolia: down-regulated (expression of isoform NCED1 clearly declines to a steady low level in the mid-later period of fruit development) [Xia 2014]; expression of isoform NCED2 occurs continuously during the whole period of apple fruit development with the pattern of higher-low-highest [Xia 2014]; up-regulated (expression of isoform NCED1 is detected in response to temperature stress, but not under drought stress) [Xia 2014]; up-regulated (expression of NCED2 increases under drought stress, high temperature and low temperature strongly and rapidly) [Xia 2014]
Localisation in Malus prunifolia: chloroplast (sequence contains a putative chloroplast signal peptide at the amino terminus) [Xia 2014]
Names used in Malus prunifolia: DHN2 [Xia 2014]; NCED1 [Xia 2014]; NCED2 [Xia 2014]

Protein in Citrus limon: CitNCED3 (Q1XHJ1), CitNCED2 (Q1XHJ4) (CitNCED3 (Q1XHJ1): fragment CitNCED3; Lisbon lemon variety accumulating an undetectable level of 9-cis-violaxanthin; CitNCED2 (Q1XHJ4): fragment CitNCED2; Lisbon lemon variety accumulating an undetectable level of 9-cis-violaxanthin) [Kato 2006]
Substrates and products in Citrus limon: 9-cis-violaxanthin + O2 -> 2-cis,4-trans-xanthoxin + (3S,5R,6S)-5,6-epoxy-3-hydroxy-5,6-dihydro-12'-apo-beta-caroten-12'-al [Kato 2006]; all-trans-violaxanthin + O2 -> 4,9-dimethyldodeca-2,4,6,8,10-pentaene-1,12-dial + ? [Kato 2006]; beta-cryptoxanthin + O2 -> ? [Kato 2006]; zeaxanthin + O2 -> 4,9-dimethyldodeca-2,4,6,8,10-pentaene-1,12-dial + ? [Kato 2006]
Source tissue in Citrus limon: fruit [Kato 2006]
Names used in Citrus limon: CitNCED2 [Kato 2006]; CitNCED3 [Kato 2006]

Protein in Citrus unshiu: CitNCED3 (Q1XHJ3), CitNCED2 (Q1XHJ6) (CitNCED3 (Q1XHJ3): fragment CitNECD3; Satsuma mandarin variety accumulating a low level of 9-cis-violaxanthin; CitNCED2 (Q1XHJ6): fragment CitNCED2; Satsuma mandarin variety accumulating a low level of 9-cis-violaxanthin) [Kato 2006]
Substrates and products in Citrus unshiu: 9-cis-violaxanthin + O2 -> 2-cis,4-trans-xanthoxin + (3S,5R,6S)-5,6-epoxy-3-hydroxy-5,6-dihydro-12'-apo-beta-caroten-12'-al (CitCCD1) [Kato 2006]; all-trans-violaxanthin + O2 -> 4,9-dimethyldodeca-2,4,6,8,10-pentaene-1,12-dial + ? [Kato 2006]; beta-cryptoxanthin + O2 -> ? [Kato 2006]; zeaxanthin + O2 -> 4,9-dimethyldodeca-2,4,6,8,10-pentaene-1,12-dial + ? [Kato 2006]
Source tissue in Citrus unshiu: fruit [Kato 2006]
Names used in Citrus unshiu: CitNCED2 [Kato 2006]; CitNCED3 [Kato 2006]

Protein in Solanum tuberosum: nced1 (Q9M3Z9) [Guerrini 2005]; studied in [Destefano-Beltran 2006]
Source tissue in Solanum tuberosum: periderm [Destefano-Beltran 2006]; tuber cortex [Destefano-Beltran 2006]; tuber meristem [Destefano-Beltran 2006]
Names used in Solanum tuberosum: 9-cis epoxycarotenoid dioxygenase [Guerrini 2005]; NCED [Guerrini 2005, Destefano-Beltran 2006]

Protein in Medicago truncatula: studied in [Floss 2009]
Substrates and products in Medicago truncatula: 3-hydroxy alpha-apo-10'-carotenoid acid + O2 -> cyclohexenone + mycorradicin [Floss 2009]
Localisation in Medicago truncatula: cytosol [Floss 2009]
Variants in Medicago truncatula: CCD1 RNAi knock-down mutant [Floss 2009]
Names used in Medicago truncatula: carotenoid cleavage dioxygenase 1 [Floss 2009]; CCD1 [Floss 2009]; NCED (involved in abscisic acid biosynthesis) [Floss 2009]

Protein in Citrus limonia: cultivar Rangpur [Pedrosa 2017]
Function in Citrus limonia: physiological function (enzyme isoform NCED3 is involved in drought avoidance. Enzyme overexpression of isoform CsNCED3 decreases the stomatal conductance without noticeable negative effects on the photosynthetic rates) [Pedrosa 2017]
Subunits in Citrus limonia: x * 67000, calculated from amino acid sequence [Pedrosa 2017]
pI in Citrus limonia: 6.4 (calculated from amino acid sequence) [Pedrosa 2017]
Cloning in Citrus limonia: expressed in Nicotiana tabacum cultivar Havana [Pedrosa 2017]
Names used in Citrus limonia: 9-cis-epoxycarotenoid dioxygenase 3 [Pedrosa 2017]; NCED3 [Pedrosa 2017]

References:
[Han 2004a] Han, S.Y.; Kitahata, N.; Saito, T.; Kobayashi, M.; Shinozaki, K.; Yoshida, S.; Asami, T. A new lead compound for abscisic acid biosynthesis inhibitors targeting 9-cis-epoxycarotenoid dioxygenase (2004), Bioorg. Med. Chem. Lett., 14, 3033-3036.
[Iuchi 2000] Iuchi, S.; Kobayashi, M.; Yamaguchi-Shinozaki, K.; Shinozaki, K. A stress-inducible gene for 9-cis-epoxycarotenoid dioxygenase involved in abscisic acid biosynthesis under water stress in drought-tolerant cowpea (2000), Plant Physiol., 123, 553-562.
[Qin 2002] Qin, X.; Zeevaart, J.A. Overexpression of a 9-cis-epoxycarotenoid dioxygenase gene in Nicotiana plumbaginifolia increases abscisic acid and phaseic acid levels and enhances drought tolerance (2002), Plant Physiol., 128, 544-551.
[Han 2004b] Han, S.Y.; Kitahata, N.; Sekimata, K.; Saito, T.; Kobayashi, M.; Nakashima, K.; Yamaguchi-Shinozaki, K.; Shinozaki, K.; Yoshida, S.; Asami, T. A novel inhibitor of 9-cis-epoxycarotenoid dioxygenase in abscisic acid biosynthesis in higher plants (2004), Plant Physiol., 135, 1574-1582.
[Qin 1999] Qin, X.; Zeevaart, J.A. The 9-cis-epoxycarotenoid cleavage reaction is the key regulatory step of abscisic acid biosynthesis in water-stressed bean (1999), Proc. Natl. Acad. Sci. USA, 96, 15354-15361.
[Guerrini 2005] Guerrini, I.A.; Trigueiro, R.M.; Leite, R.M.; Wilcken, C.F.; Velini, E.D.; Mori, E.S.; Furtado, E.L.; Marino, C.L.; Maia, I.G. Eucalyptus ESTs involved in the production of 9-cis epoxycarotenoid dioxygenase, a regulatory enzyme of abscisic acid production (2005), Genet. Mol. Biol., 28, 640-643.
[Marasco 2006] Marasco, E.K.; Vay, K.; Schmidt-Dannert, C. Identification of carotenoid cleavage dioxygenases from Nostoc sp. PCC 7120 with different cleavage activities (2006), J. Biol. Chem., 281, 31583-31593.
[Kato 2006] Kato, M.; Matsumoto, H.; Ikoma, Y.; Okuda, H.; Yano, M. The role of carotenoid cleavage dioxygenases in the regulation of carotenoid profiles during maturation in citrus fruit (2006), J. Exp. Bot., 57, 2153-2164.
[Rodrigo 2006] Rodrigo, M.J.; Alquezar, B.; Zacarias, L. Cloning and characterization of two 9-cis-epoxycarotenoid dioxygenase genes, differentially regulated during fruit maturation and under stress conditions, from orange (Citrus sinensis L. Osbeck) (2006), J. Exp. Bot., 57, 633-643.
[Destefano-Beltran 2006] Destefano-Beltran, L.; Knauber, D.; Huckle, L.; Suttle, J.C. Effects of postharvest storage and dormancy status on ABA content, metabolism, and expression of genes involved in ABA biosynthesis and metabolism in potato tuber tissues (2006), Plant Mol. Biol., 61, 687-697.
[Agusti 2006] Agusti, J.; Zapater, M.; Iglesias, D.J.; Cercos, M.; Tadeo, F.R.; Talon, M. Differential expression of putative 9-cis-epoxycarotenoid dioxygenases and abscisic acid accumulation in water stressed vegetative and reproductive tissues of citrus (2006), Plant Sci., 172, 85-94.
[Sawada 2008] Sawada, Y.; Aoki, M.; Nakaminami, K.; Mitsuhashi, W.; Tatematsu, K.; Kushiro, T.; Koshiba, T.; Kamiya, Y.; Inoue, Y.; Nambara, E.; Toyomasu, T. Phytochrome- and gibberellin-mediated regulation of abscisic acid metabolism during germination of photoblastic lettuce seeds (2008), Plant Physiol., 146, 1386-1396.
[Zhang 2009a] Zhang, M.; Leng, P.; Zhang, G.; Li, X. Cloning and functional analysis of 9-cis-epoxycarotenoid dioxygenase (NCED) genes encoding a key enzyme during abscisic acid biosynthesis from peach and grape fruits (2009), J. Plant Physiol., 166, 1241-1252.
[Scherzinger 2008] Scherzinger, D.; Al-Babili, S. In vitro characterization of a carotenoid cleavage dioxygenase from Nostoc sp. PCC 7120 reveals a novel cleavage pattern, cytosolic localization and induction by highlight (2008), Mol. Microbiol., 69, 231-244.
[Floss 2009] Floss, D.S.; Walter, M.H. Role of carotenoid cleavage dioxygenase 1 (CCD1) in apocarotenoid biogenesis revisited (2009), Plant Signal. Behav., 4, 172-175.
[Zhang 2009b] Zhang, M.; Yuan, B.; Leng, P. Cloning of 9-cis-epoxycarotenoid dioxygenase (NCED) gene and the role of ABA on fruit ripening (2009), Plant Signal. Behav., 4, 460-463.
[Li 2013] Li, C.; Srivastava, M.; Nong, Q.; Yang, L.; Li, Y. Molecular cloning and characterization of SoNCED, a novel gene encoding 9-cis-epoxycarotenoid dioxygenase from sugarcane (Saccharum officinarum L.) (2013), Genes Genomics, 35, 101-109.
[Huo 2013] Huo, H.; Dahal, P.; Kunusoth, K.; McCallum, C.M.; Bradford, K.J. Expression of 9-cis-epoxycarotenoid dioxygenase4 is essential for thermoinhibition of lettuce seed germination but not for seed development or stress tolerance (2013), Plant Cell, 25, 884-900.
[Tian 2015] Tian, X.; Ji, J.; Wang, G.; Jin, C.; Guan, C.; Wu, D.; Li, Z. Cloning and expression analysis of 9-cis-epoxycarotenoid dioxygenase gene 1 involved in fruit maturation and abiotic stress response in Lycium chinense (2015), J. Plant Growth Regul., 34, 465-474 .
[Xia 2014] Xia, H.; Wu, S.; Ma, F. Cloning and expression of two 9-cis-epoxycarotenoid dioxygenase genes during fruit development and under stress conditions from Malus (2014), Mol. Biol. Rep., 41, 6795-6802 .
[Zhang 2015] Zhang, W.W.; Yang, H.Q.; You, S.Z.; Fan, S.L.; Ran, K. MhNCED3, a gene encoding 9-cis-epoxycarotenoid dioxygenase in Malus hupehensis Rehd., enhances plant tolerance to Cl- stress by reducing Cl- accumulation (2015), Plant Physiol. Biochem., 89, 85-91 .
[Zhang 2014b] Zhang, W.; Yang, H.; You, S.; Xu, Y.; Ran, K.; Fan, S. Cloning, characterization and functional analysis of the role MhNCED3, a gene encoding 9-cis-epoxycarotenoid dioxygenase in Malus hupehensis Rehd., plays in plant tolerance to osmotic and Cd2+ stresses (2014), Plant Soil, 381, 143-160 .
[Huang 2018] Huang, Y.; Guo, Y.; Liu, Y.; Zhang, F.; Wang, Z.; Wang, H.; Wang, F.; Li, D.; Mao, D.; Luan, S.; Liang, M.; Chen, L. 9-cis-Epoxycarotenoid dioxygenase 3 regulates plant growth and enhances multi-abiotic stress tolerance in rice (2018), Front. Plant Sci., 9, 162 .
[Pedrosa 2017] Pedrosa, A.M.; Cidade, L.C.; Martins, C.P.; Macedo, A.F.; Neves, D.M.; Gomes, F.P.; Floh, E.I.; Costa, M.G. Effect of overexpression of citrus 9-cis-epoxycarotenoid dioxygenase 3 (CsNCED3) on the physiological response to drought stress in transgenic tobacco (2017), Genet. Mol. Res., 16, gmr16019292 .
[Huang 2019] Huang, Y.; Jiao, Y.; Xie, N.; Guo, Y.; Zhang, F.; Xiang, Z.; Wang, R.; Wang, F.; Gao, Q.; Tian, L.; Li, D.; Chen, L.; Liang, M. OsNCED5, a 9-cis-epoxycarotenoid dioxygenase gene, regulates salt and water stress tolerance and leaf senescence in rice (2019), Plant Sci., 287, 110188 .